Reactions and enzymes of one metabolic pathway
- copalyl diphosphate synthase (EC 5.5.1.12); ent-copalyl diphosphate synthase (EC 5.5.1.13) [Arabidopsis thaliana GA1]; syn-copalyl-diphosphate synthase (EC 5.5.1.14): geranylgeranyl diphosphate = (+)-copalyl diphosphate
   note: subsequently R05092; natural substrates
   ids: KEGG R02068,R06298,R06312; MetaCyc 5.5.1.13-RXN,RXN-4861,RXN-8528; BRENDA BR40507,BR44349,BS386478
-  (EC 4.2.3); levopimaradiene synthase (EC 4.2.3.32): Copalyl diphosphate <=> Palustradiene + Diphosphate
   note: natural substrates
   ids: KEGG R06304; MetaCyc RXN-8513
-  (EC 1.14.13): H+ + palustradiene + NADPH + dioxygen = palustradienol + NADP+ + H2O
   note: natural substrates
   ids: MetaCyc RXN-8523
-  (EC 1.14.13): H+ + palustradienol + NADPH + dioxygen = palustradiene-diol + NADP+ + H2O
   note: natural substrates
   ids: MetaCyc RXN-8524
-  (EC 1.14.13): palustradienal + NADPH + dioxygen = palustrate + NADP+ + H2O
   note: natural substrates
   ids: MetaCyc RXN-8526
- no enzyme assigned: palustradiene-diol = palustradienal + H2O
   note: natural substrates
   ids: MetaCyc RXN-8525
Gene names in square brackets are Swiss-Prot proteins with that EC number.

Pathway: palustric acid biosynthesis (MetaCyc pathway; reactions matched in BKMS-react)